Organism: Homo sapiens
Source: CORUM
Cell line: HEK 293T cells
Purification: anti bait coimmunoprecipitation
Reference: PMID 11389444

Subunits (3):
- SKIL (SKI like proto-oncogene): Ski-like protein
- SMAD3 (SMAD family member 3): Mothers against decapentaplegic homolog 3
- SMURF2 (SMAD specific E3 ubiquitin protein ligase 2): E3 ubiquitin-protein ligase SMURF2

Complex: Ubiquitin E3 ligase (SMURF2, SMAD3) - SnoN complex, TGF(beta)-dependent
This complex allows SMURF2 to target SnoN for ubiquitin-mediated degradation.
Synonyms: SMURF2-SMAD3-SnoN complex, TGF(beta)-dependent
Functions: nucleus; ubiquitin-dependent protein catabolic process; transforming growth factor beta receptor signaling pathway; protein ubiquitination; negative regulation of DNA-templated transcription
